Compound: (4R)-4,2'-Dihydroxyisoflavan
KEGG compound C21738

## Properties
- Formula: C15H14O3
- Exact mass: 242.0943
- Mol weight: 242.27

## Reactions
- (4R)-4,2'-Dihydroxyisoflavan + NADP+ <=> (3R)-2'-Hydroxyisoflavanone + NADPH + H+ (R11877, EC 1.1.1.348)
- (4R)-4,2'-Dihydroxyisoflavan <=> Pterocarpan + H2O (R12307, EC 4.2.1.139)

## Comment
- Generic compound in reaction hierarchy

## Cross-references
- PubChem: 350078315
- ChEBI: 181952
